cycloprothrin
Homo sapiens, Comparative Toxicogenomics Database, MeSH C528277

Cycloprothrin binds to protein:
- GSTP1, MMP9, RORA, RORC (PMID 32278787)
